iAM_Pv461: Porphyrin and chlorophyll metabolism
Organism: Plasmodium vivax Sal-1
8 reactions and 5 genes.
The model file names no subsystems; reactions are grouped by the subsystem or pathway that their identifiers have in BiGG, VMH, KEGG or MetaCyc, so a group may be only a fragment of its pathway.

1. Porphobilinogen synthase (PPBNGS_h), EC 4.2.1.24
   2 5-Amino-4-oxopentanoate => 2 H2O + H+ + Porphobilinogen  (chloroplast)
   Genes: PVX_118480

2. Porphobilinogen deaminase (PPBNGD), EC 2.5.1.61, 4.3.1.8
   H2O + 4 Porphobilinogen => Hydroxymethylbilane + 4 Ammonium  (chloroplast)
   Genes: PVX_084510

3. Uroporphyrinogen I synthase (UPP1S)
   Hydroxymethylbilane => H2O + Uroporphyrinogen I  (chloroplast)

4. Uroporphyrinogen decarboxylase (uroporphyrinogen I) (UPPDC2_1), EC 4.1.1.37
   4 H+ + Uroporphyrinogen I => 4 CO2 + Coproporphyrinogen I  (chloroplast)
   Genes: PVX_113530

5. Uroporphyrinogen III synthase (UPP3S_1), EC 4.2.1.75
   Hydroxymethylbilane => H2O + Uroporphyrinogen III  (chloroplast)
   Genes: PVX_084510

6. Uroporphyrinogen decarboxylase (uroporphyrinogen III) (UPPDC1_1), EC 4.1.1.37
   4 H+ + Uroporphyrinogen III => 4 CO2 + Coproporphyrinogen III  (chloroplast)
   Genes: PVX_113530

7. Heme O synthase  mitochondrial (HEMEOSm), EC 2.5.1.-
   Farnesyl diphosphate + H2O + Protoheme => Heme O + Diphosphate  (mitochondria)
   Genes: PVX_080280

8. Heme O monooxygenase  mitochondrial (HEMEOMOm)
   Heme O + Nicotinamide adenine dinucleotide - reduced + O2 => H2O + Heme A + Nicotinamide adenine dinucleotide  (mitochondria)
   Genes: PVX_084785